MNXR153928: 3-hydroxyacyl-[acyl-carrier-protein] dehydratase (n-C20:0)

Reaction: 3-Hydroxyveganoyl-ACP (MNXM1091849) = Trans-veg-2-enoyl-ACP (MNXM1094331) + H2O (WATER)
Not balanced or not checked.
Compounds:
- 3-Hydroxyveganoyl-ACP (MNXM1091849; biggM:3hvegACP)
- Trans-veg-2-enoyl-ACP (MNXM1094331; biggM:tvegeACP)
- H2O (WATER; mnx:WATER), H2O, charge 0, SMILES [H]O[H]

The same reaction in each source database:
- BiGG 3HAD200 (3-hydroxyacyl-[acyl-carrier-protein] dehydratase (n-C20:0)): H2O H2O + Trans-veg-2-enoyl-ACP = 3-Hydroxyveganoyl-ACP
